Isoproterenol
Cavia porcellus, Comparative Toxicogenomics Database, MeSH D007545

Effects on cell and tissue processes:
- Isoproterenol results in increased lipid catabolic process, in Adipocytes, White (PMID 10344530)
